Pathway: AMP biosynthesis via de novo pathway
Organism: Shewanella piezotolerans (strain WP3 / JCM 13877)

Class: Purine metabolism

Sub-pathway: AMP from IMP
Step 1 of 2: Adenylosuccinate synthetase, gene purA (swp_0704), UniProt B8CIP5, EC 6.3.4.4
  IMP + L-aspartate + GTP = N(6)-(1,2-dicarboxyethyl)-AMP + GDP + phosphate + 2 H(+) [RHEA:15753]
  Cofactors: Mg(2+)
  Location: Cytoplasm
  Evidence for the pathway: by sequence model
